One subsystem of iDPM21RW: Model of Dolosigranulum pigrum 83VPs KB5 (BioModels MODEL2012220003), a genome-scale metabolic model of Dolosigranulum pigrum: 4 reactions and 4 genes.

reaction | equation | compartment | EC | gene rule | PMID
Acetyl-CoA C-acetyltransferase | 2 Acetyl-CoA <=> Acetoacetyl-CoA + CoA | cytosol | 2.3.1.9 | WP_143333054.1 or WP_143333907.1 | -
3-hydroxyacyl-CoA dehydrogenase (acetoacetyl-CoA) | Acetoacetyl-CoA + H+ + NADH <=> (S)-3-Hydroxybutanoyl-CoA + NAD+ | cytosol | 1.1.1.35 | WP_112778781.1 | -
3-hydroxyacyl-CoA dehydratase (3-hydroxybutanoyl-CoA) | (S)-3-Hydroxybutanoyl-CoA <=> Crotonoyl-CoA + H2O | cytosol | 4.2.1.55, 4.2.1.150, 4.2.1.17 | WP_112778781.1 | -
Acyl-CoA dehydrogenase (butanoyl-CoA) | Crotonoyl-CoA + H+ + NADH => Butanoyl-CoA + NAD+ | cytosol | 1.3.99.2, 1.3.1.44 | WP_143333530.1 | -

Subsystem: Lysine degradation - Dolosigranulum pigrum